# SETDB1
Organism: Homo sapiens
Identifier: Q15047
Protein name: Histone-lysine N-methyltransferase SETDB1

Regulation collected from pathway and interaction resources:
- CDK4 (Cyclin-dependent kinase 4) acts on SETDB1 [HPRD, Lit-BM-17, PhosphoPoint, SPIKE; PMID 16169070, 21900206]
- MBD1 (Methyl-CpG-binding domain protein 1) activates SETDB1 [HINT, HPRD, Lit-BM-17, SPIKE; PMID 15327775, 17066076]
- TRIM28 (Transcription intermediary factor 1-beta) activates SETDB1 [HINT, HPRD, PhosphoPoint, SPIKE; PMID 11959841, 36637424]
- ATM (Serine-protein kinase ATM) acts on SETDB1 [SPIKE; PMID 17525332]
- CDK2 (Cyclin-dependent kinase 2) acts on SETDB1 [HPRD, PhosphoSite, iPTMnet, phosphoELM; PMID 19053530]
- NLK (Serine/threonine-protein kinase NLK) acts on SETDB1 [NetPath, iPTMnet; PMID 17952062]
- TRIB3 (Tribbles homolog 3) acts on SETDB1 [HPRD, PhosphoPoint, SPIKE; PMID 16169070]
- ULK2 (Serine/threonine-protein kinase ULK2) acts on SETDB1 [HPRD, PhosphoPoint, SPIKE; PMID 16169070]
- Signalling regulators without a cited paper, each activates SETDB1: ARAF [Wang]
- MBD1 (Methyl-CpG-binding domain protein 1) represses transcription of SETDB1 [ARACNe-GTEx, ExTRI, TRRUST, DoRothEA confidence A; PMID 15327775, 15691849, 17066076]
- CREBBP (Histone lysine acetyltransferase CREBBP) represses transcription of SETDB1 [NTNU.Curated; PMID 18319327]
- DNMT3A (DNA (cytosine-5)-methyltransferase 3A) induces transcription of SETDB1 [TRRUST; PMID 16682412]
- E2F4 (Transcription factor E2F4) regulates transcription of SETDB1 [HTRIdb; PMID 17531812]
- ETS2 (Protein C-ets-2) induces transcription of SETDB1 [ExTRI, GEREDB, NTNU.Curated; PMID 18319327]
- EZH2 (Histone-lysine N-methyltransferase EZH2) induces transcription of SETDB1 [ExTRI, NTNU.Curated; PMID 23933322]
- FOXP3 (Forkhead box protein P3) regulates transcription of SETDB1 [HTRIdb; PMID 20554955]
- hsa-miR-29a-3p targets the mRNA of SETDB1 [miRTarBase; PMID 26481868]
- NEAT1 acts on SETDB1 [lncrnadb; PMID 21874018]
- Phosphorylation at Ser1066 by CDK2 [HPRD, PhosphoSite, phosphoELM]
- Binding partners, no direction known: AIFM1 [HPRD, SPIKE; PMID 16169070, 16713569]; AKT1 [InnateDB, IntAct, Lit-BM-17, SPIKE; PMID 17577629, 35512704]; AKT2 [SPIKE; PMID 17577629]; APC [SPIKE; PMID 20936779]; ASAH1 [HPRD, SPIKE; PMID 16169070]; ATF7IP [BioGRID, HINT, HPRD; PMID 27732843, 14536086, 15691849, 33961781]; ATF7IP2 [HINT, HPRD; PMID 15691849, 33961781]; BAG6 [HPRD, SPIKE; PMID 16169070, 16713569]; BARD1 [HPRD, SPIKE; PMID 15383276, 16713569]; BHLHE40 [HPRD, SPIKE; PMID 16169070]; BRIX1 [HPRD, SPIKE; PMID 16169070]; BTBD2 [HPRD, SPIKE; PMID 16169070]; CBX8 [HPRD, SPIKE; PMID 16169070]; CFAP68 [HPRD, SPIKE; PMID 16169070]; CLSTN1 [HPRD, SPIKE; PMID 12421765, 17145710]; CRELD1 [HPRD, SPIKE; PMID 16169070]; DAP [HPRD, SPIKE; PMID 16169070]; DLEU1 [HPRD, SPIKE; PMID 16169070]; DNMT3A [HPRD, IntAct, SPIKE; PMID 16682412, 17145710, 17577629]; ECSIT [HPRD, SPIKE; PMID 16169070, 17145710]; ERG [HPRD, SPIKE; PMID 11791185, 17145710]; ERH [HPRD, SPIKE; PMID 16169070]; FLYWCH1 [HPRD, SPIKE; PMID 16169070]; GIPC2 [HPRD, SPIKE; PMID 16169070]; GPS2 [HPRD, SPIKE; PMID 16169070]; GSTO1 [HPRD, SPIKE; PMID 16169070]; HDAC1 [HPRD, SPIKE; PMID 12398767, 16189514]; HMOX2 [HPRD, SPIKE; PMID 16169070]; HSF2BP [HINT, HuRI; PMID 33961781]; HSPB3 [HPRD, SPIKE; PMID 16169070]
- Binding partners, no direction known: KDM1A [HPRD, SPIKE; PMID 16169070]; MAD2L1BP [HPRD, SPIKE; PMID 16169070]; MOB4 [HPRD, SPIKE; PMID 16169070]; MRPL44 [HPRD, Lit-BM-17, SPIKE; PMID 16169070, 21900206]; NIPSNAP3A [HPRD, SPIKE; PMID 16169070]; OLFML3 [HPRD, SPIKE; PMID 16169070]; ORAI2 [HPRD, SPIKE; PMID 16169070, 17145710]; PAFAH1B3 [HPRD, SPIKE; PMID 16169070]; PCDHA4 [HPRD, SPIKE; PMID 16169070]; PGAM5 [HPRD, SPIKE; PMID 16169070, 17145710]; PHF10 [HPRD, SPIKE; PMID 16169070]; PLEKHA4 [HPRD, SPIKE; PMID 16169070]; POLA2 [HPRD, SPIKE; PMID 16169070]; PPA1 [HPRD, SPIKE; PMID 16169070]; PPP1R8 [HPRD, SPIKE; PMID 16169070]; PRKRA [HPRD, SPIKE; PMID 16169070]; PSMD11 [HPRD, SPIKE; PMID 16169070]; PTPRS [HPRD, SPIKE; PMID 16169070]; QTRT1 [HPRD, SPIKE; PMID 16169070]; RIF1 [HPRD, SPIKE; PMID 15383276]; RNF10 [HPRD, SPIKE; PMID 16169070]; S100A10 [HPRD, SPIKE; PMID 16169070]; SAT1 [HPRD, SPIKE; PMID 16169070]; SERPINB9 [HPRD, SPIKE; PMID 16169070]; SETDB1 [HINT, NetPath; PMID 33511756, 17952062]; SKIL [HPRD, SPIKE; PMID 15231748]; SLC38A3 [HPRD, SPIKE; PMID 16169070]; SNIP1 [HPRD, SPIKE; PMID 15231748]; SULT1E1 [HPRD, SPIKE; PMID 16169070]; SUMO2 [HINT, HPRD, Lit-BM-17, SPIKE; PMID 19394292, 32786267, 15383276, 16713569, 21900206]
- Binding partners, no direction known: TARDBP [HPRD, SPIKE; PMID 16169070]; TCERG1 [HPRD, SPIKE; PMID 15383276, 16713569]; THAP8 [HPRD, SPIKE; PMID 16169070]; TK1 [HPRD, Lit-BM-17, SPIKE; PMID 16169070, 21900206]; TOB1 [HPRD, SPIKE; PMID 16169070]; TOLLIP [HPRD, SPIKE; PMID 16169070, 16713569]; TPI1 [HPRD, SPIKE; PMID 16169070]; TRDMT1 [HPRD, SPIKE; PMID 16169070]; TRIM16 [HPRD, SPIKE; PMID 16169070]; TSC22D1 [HPRD, Lit-BM-17, SPIKE; PMID 16169070, 21900206]; TTR [HPRD, Lit-BM-17, SPIKE; PMID 16169070, 21900206]; TXNDC9 [HPRD, SPIKE; PMID 16169070]; UBE2I [Lit-BM-17, SPIKE; PMID 19549727, 20936779]; USP11 [HPRD, SPIKE; PMID 16169070]; VIM [HPRD, SPIKE; PMID 15383276, 16713569]; ZFP64 [HPRD, SPIKE; PMID 16169070]; ZNF24 [HPRD, SPIKE; PMID 16169070]

Intercellular roles and location: intracellular, receptor
NetPath pathways: Wnt